# The Centella asiatica Magnesium Oxide Nanoprticle Pore-forming (Ca-MgO-NPP) Family (TC 1.D.189)

Transporter Classification Database family. Class 1: Channels/Pores; subclass 1.D: Non-Ribosomally Synthesized Channels.

The Centella asiatica Magnesium Oxide Nanoparticle Pore-forming (Ca-MgO-NPP) Family Ca-MgONPs proved to be anti-bacterial, anti-fungal and anti-cancer possibly by inducing pore formation as shown using synthetic large unilamellar vesicles. Ca-MgONPs might be useful in the effective management of several human pathogens and some more cancer types.